PLEKHO1 (pleckstrin homology domain containing, family O member 1)
Signalling relations curated in SPIKE. Organism: Homo sapiens.

Interacts with: DNAJB1 (Y2H) [PMID 18624398]; PLEKHO1 (Y2H) [PMID 18624398]; PLEKHO1 (Y2H) [PMID 18624398]; USP7 (Y2H) [PMID 16713569, 17145710]; CSNK2A1 (Y2H) [PMID 12396231]; IFI35 (Y2H) [PMID 18624398]; FLNB (Y2H) [PMID 18624398]